IlvY regulon
Shewanella frigidimarina NCIMB 400, RegPrecise 3

Biological process: Branched-chain amino acid biosynthesis
Effector: Acetohydroxybutyrate; 2-Acetolactate
Regulator family: LysR
Regulator locus tag: Sfri_0420
Regulog: IlvY - Shewanellaceae
Regulator type: Transcription factor
Regulation mode: activator (repressor)
Size: 2 genes in 2 operons
Method: comparative genomics reconstruction; positions are relative to the first gene's start codon

Regulated operons:
Operon ilvC
  Sites: GTTGCATTAATTGCAAC at -146 (score 5.1); ATATCATTTTAAGCAAT at -115 (score 4.9)
  ilvC (Sfri_0421): Ketol-acid reductoisomerase (EC 1.1.1.86)
Operon ilvY
  Sites: ATTGCTTAAAATGATAT at -110 (score 4.9); GTTGCAATTAATGCAAC at -79 (score 5.1)
  ilvY (Sfri_0420): HTH-type transcriptional regulator IlvY
